EC 3.6.3.7: Na+-exporting ATPase (BRENDA)
Reaction: ATP + H2O + Na+/in = ADP + phosphate + Na+/out
Class: Hydrolases > Acting on acid anhydrides > Acting on acid anhydrides to catalyse transmembrane movement of substances
Synonyms: adenosine 5'-triphosphatase, adenosine triphosphatase, ATP hydrolase, ATPase, complex V (mitochondrial electron transport), EC 3.6.3.9, ENA, Ena1, Ena1p, KPA1, KPA2, Na+ stimulated P-type ATPase, Na+,K+-ATPase, Na+-ATPase, Na+-exporting ATPase, Na+-stimulated ATPase, NtpK, ouabain-insensitive Na+-ATPase, P-type ATPase, P-Type Na+ ATPase, P-type Na+-ATPase, renal Na+-ATPase, sodium pump, sodium pump Ena1p, sodium-pump ATPase, TcENA, vacuolar-type ATPase